fluorene degradation II

Source: MetaCyc pathway diagram

Processes:
1. NADH + O2 + H+ + fluorene => (+)-(3S,4R)-cis-3,4-dihydroxy-3,4-dihydrofluorene + NAD+
   catalysed by: NDO (naphthalene 1,2-dioxygenase complex oxygenase component α subunit, naphthalene 1,2-dioxygenase complex oxygenase component β subunit, naphthalene 1,2-dioxygenase complex ferredoxin component, naphthalene 1,2-dioxygenase complex ferredoxin reductase component)
2. NADH + O2 + fluorene + H+ => NAD+ + H2O + 9-fluorenol
   catalysed by: NDO (naphthalene 1,2-dioxygenase complex oxygenase component α subunit, naphthalene 1,2-dioxygenase complex oxygenase component β subunit, naphthalene 1,2-dioxygenase complex ferredoxin component, naphthalene 1,2-dioxygenase complex ferredoxin reductase component)

Identifier: PWY-1381
